Caption: Schematic diagram of the antioxidant mechanisms of tannins in ameliorating UC-associated intestinal oxidative stress. This diagram illustrates the multifaceted antioxidant actions of tannins and their downstream protective effects on the intestinal tract in UC. Tannins exert antioxidant activity through two core pathways: (1) direct free radical scavenging: their phenolic hydroxyl groups act as hydrogen donors to eliminate ROS including ·OH, O2−·, DPPH· and interrupt free radical chain reactions; (2) potentiating endogenous antioxidant defense systems: tannins activate the Nrf2/HO-1 signaling pathway by dissociating Nrf2 from Keap1, thereby upregulating the expression and activity of key antioxidant enzymes (SOD, CAT, GSH-Px). By mitigating intestinal oxidative stress, tannins further inhibit the secretion of pro-inflammatory cytokines (TNF-α, IL-6, IL-1β), upregulate the anti-inflammatory cytokine IL-10, alleviate intestinal mucosal damage and promote mucosal repair. Additionally, tannins modulate the gut microbiota by reducing harmful bacteria and enriching beneficial taxa, which in turn maintains intestinal redox homeostasis and relieves clinical symptoms of UC, forming a synergistic antioxidant-anti-inflammatory-microbiota regulatory loop
Paper: Tannins as Therapeutic Agents for Ulcerative Colitis: Mechanisms and Prospects in Regulating Gut Inflammatory-Oxidative Homeostasis. Yanling Li, et al. Molecules. 2026 Apr;31(7). PMC13074390, F4
Pathway figure: Antioxidant mechanisms of tannins in ameliorating UC-associated intestinal oxidative stress
